Organism: Bacillus velezensis (strain DSM 23117 / BGSC 10A6 / LMG 26770 / FZB42) (Bacillus amyloliquefaciens subsp. plantarum)

Sub-pathway: N-acetyl-alpha-D-glucosamine 1-phosphate from alpha-D-glucosamine 6-phosphate (route II)
Step 2 of 2: Bifunctional protein GlmU, gene glmU (RBAM_000590), UniProt A7Z0H3, EC 2.7.7.23, 2.3.1.157
  alpha-D-glucosamine 1-phosphate + acetyl-CoA = N-acetyl-alpha-D-glucosamine 1-phosphate + CoA + H(+) [RHEA:13725]
  N-acetyl-alpha-D-glucosamine 1-phosphate + UTP + H(+) = UDP-N-acetyl-alpha-D-glucosamine + diphosphate [RHEA:13509]
  Cofactors: Mg(2+)
  Location: Cytoplasm
  Function: Catalyzes the last two sequential reactions in the de novo biosynthetic pathway for UDP-N-acetylglucosamine (UDP-GlcNAc). The C-terminal domain catalyzes the transfer of acetyl group from acetyl coenzyme A to glucosamine-1-phosphate (GlcN-1-P) to produce N-acetylglucosamine-1-phosphate (GlcNAc-1-P), which is converted into UDP-GlcNAc by the transfer of uridine 5-monophosphate (from uridine 5-triphosphate), a reaction catalyzed by the N-terminal domain.
  Evidence for the pathway: by sequence model

Sub-pathway: UDP-N-acetyl-alpha-D-glucosamine from N-acetyl-alpha-D-glucosamine 1-phosphate
Step 1 of 1: Bifunctional protein GlmU, gene glmU (RBAM_000590), UniProt A7Z0H3, EC 2.7.7.23, 2.3.1.157
  alpha-D-glucosamine 1-phosphate + acetyl-CoA = N-acetyl-alpha-D-glucosamine 1-phosphate + CoA + H(+) [RHEA:13725]
  N-acetyl-alpha-D-glucosamine 1-phosphate + UTP + H(+) = UDP-N-acetyl-alpha-D-glucosamine + diphosphate [RHEA:13509]
  Cofactors: Mg(2+)
  Location: Cytoplasm
  Evidence for the pathway: by sequence model

Pathway: UDP-N-acetyl-alpha-D-glucosamine biosynthesis (nucleotide-sugar biosynthesis) in Bacillus velezensis (strain DSM 23117 / BGSC 10A6 / LMG 26770 / FZB42) (Bacillus amyloliquefaciens subsp. plantarum).
